Furosemide Action Pathway (SMP0000115, PW000337)

Organism: Homo sapiens
Category: Metabolite Pathway / Drug Action

Summary
Furosemide (also named Lasix) is a medication that can be used for high blood pressure and fluid build-up which caused by heart failure, liver scarring, or kidney disease. Furosemide can bind and inhibit sodium-potassium-chloride cotransporter (NKCC2/SLC22A1) to prevent the water reabsorption in nephron. Inhibition of sodium-potassium-chloride cotransporter can prevent transportation of sodium from lumen to basolateral interstitium, which lead to more hypertonic in lumen and less hypertonic in basolateral interstitium that will allow water reabsorption through nephron.

Proteins
Sodium/potassium-transporting ATPase subunit alpha-3 (ATP1A3, P13637); Solute carrier family 22 member 2 (SLC22A2, O15244); ATPase, (Na+)/K+ transporting, beta 4 polypeptide (B7ZKV8); Chloride channel protein ClC-Ka (CLCNKA, P51800); Sodium/potassium-transporting ATPase subunit gamma (FXYD2, P54710); Large neutral amino acids transporter small subunit 2 (SLC7A8, Q9UHI5); Sodium/potassium-transporting ATPase subunit beta-3 (ATP1B3, P54709); Solute carrier family 12 member 6 (SLC12A6, Q9UHW9); Sodium- and chloride-dependent transporter XTRP3 (SLC6A20, Q9NP91); Solute carrier family 22 member 6 (SLC22A6, Q4U2R8); 4F2 cell-surface antigen heavy chain (SLC3A2, P08195); Y+L amino acid transporter 1 (SLC7A7, Q9UM01); Y+L amino acid transporter 2 (SLC7A6, Q92536); Sodium/potassium-transporting ATPase subunit beta-1 (ATP1B1, P05026); Amiloride-sensitive sodium channel subunit delta (SCNN1D, P51172); Solute carrier family 12 member 3 (SLC12A3, P55017); Amiloride-sensitive sodium channel subunit beta (SCNN1B, P51168); Sodium/potassium-transporting ATPase subunit beta-2 (ATP1B2, P14415); Excitatory amino acid transporter 3 (SLC1A1, P43005); Sodium/potassium-transporting ATPase subunit alpha-4 (ATP1A4, Q13733); Urea transporter 2 (SLC14A2, Q15849); Sodium/potassium-transporting ATPase subunit alpha-1 (ATP1A1, P05023); Sodium-coupled neutral amino acid transporter 4 (SLC38A4, Q969I6); Amiloride-sensitive sodium channel subunit alpha (SCNN1A, P37088); B(0,+)-type amino acid transporter 1 (SLC7A9, P82251); Neutral and basic amino acid transport protein rBAT (SLC3A1, Q07837); Large neutral amino acids transporter small subunit 1 (SLC7A5, Q01650); Mineralocorticoid receptor (NR3C2, P08235); Amiloride-sensitive sodium channel subunit gamma (SCNN1G, P51170); Sodium/potassium-transporting ATPase subunit alpha-2 (ATP1A2, P50993); Solute carrier family 12 member 1 (SLC12A1, Q13621)

Metabolites
Aldosterone; Chloride ion; Furosemide; Hydrogen carbonate; Imino acids; L-Amino acid; L-Cysteine; Large Neutral Amino Acids; Organic Anion; Organic Cation; Potassium; Sodium; Urea

Steps
1. Transport: Furosemide [Cytosol] => Furosemide [Extracellular Space]; transporter: Solute carrier family 22 member 6 (SLC22A6)
2. Transport: L-Cysteine [Extracellular Space] => L-Cysteine [Cytosol]; transporter: Neutral and basic amino acid transport protein rBAT/B(0,+)-type amino acid transporter 1 (SLC3A1, SLC7A9)
3. Transport: Organic Anion [Cytosol] => Organic Anion [Extracellular Space]; transporter: Solute carrier family 22 member 6 (SLC22A6)
4. Transport: Chloride ion [Cytosol] + Potassium [Cytosol] => Chloride ion [Extracellular Space] + Potassium [Extracellular Space]; transporter: Solute carrier family 12 member 6 (SLC12A6)
5. Transport: Sodium [Extracellular Space] + 2 Chloride ion [Extracellular Space] + Potassium [Extracellular Space] => 2 Chloride ion [Cytosol] + Potassium [Cytosol] + Sodium [Cytosol]; transporter: Solute carrier family 12 member 1 (SLC12A1)
6. Transport: Sodium [Extracellular Space] + Chloride ion [Extracellular Space] => Chloride ion [Cytosol] + Sodium [Cytosol]; transporter: Solute carrier family 12 member 3 (SLC12A3)
7. Transport: Chloride ion [Cytosol] => Chloride ion [Extracellular Space]; transporter: Chloride channel protein ClC-Ka (CLCNKA)
8. Transport: Imino acids [Extracellular Space] + Sodium [Extracellular Space] + Chloride ion [Extracellular Space] => Imino acids [Cytosol] + Chloride ion [Cytosol] + Sodium [Cytosol]; transporter: Sodium- and chloride-dependent transporter XTRP3 (SLC6A20)
9. Transport: 3 Sodium [Cytosol] + 2 Potassium [Extracellular Space] => 3 Sodium [Extracellular Space] + 2 Potassium [Cytosol]; transporter: Sodium/potassium ATPase (ATP1B2, ATP1A1, ATP1B1, FXYD2, ATP1A4, ATP1A2, ATP1B3, ATP1A3)
10. Transport: Organic Cation [Cytosol] => Organic Cation [Extracellular Space]; transporter: Solute carrier family 22 member 2 (SLC22A2)
11. Transport: Sodium [Extracellular Space] => Sodium [Cytosol]; transporter: Epithelial Sodium Channel (SCNN1G, SCNN1D, SCNN1B, SCNN1A)
12. Transport: Large Neutral Amino Acids [Cytosol] => Large Neutral Amino Acids [Extracellular Space]; transporter: SLC3A2/4F2hc Large neutral amino acids transporter small subunit 1 (SLC7A5, SLC3A2), SLC3A2/4F2hc Large neutral amino acids transporter small subunit 2 (SLC7A8, SLC3A2)
13. Transport: Sodium [Extracellular Space] + L-Amino acid [Extracellular Space] => L-Amino acid [Cytosol] + Sodium [Cytosol]; transporter: Excitatory amino acid transporter 3 (SLC1A1)
14. Transport: L-Amino acid [Cytosol] + Sodium [Cytosol] => Sodium [Extracellular Space] + L-Amino acid [Extracellular Space]; transporter: Sodium-coupled neutral amino acid transporter 4 (SLC38A4)
15. Transport: L-Amino acid [Cytosol] + Sodium [Cytosol] => Sodium [Extracellular Space] + L-Amino acid [Extracellular Space]; transporter: SLC3A2/4F2hc Y+L amino acid transporter 2 (SLC3A2, SLC7A6), SLC3A2/4F2hc Y+L amino acid transporter 1 (SLC7A7, SLC3A2)
16. Transport: Hydrogen carbonate [Extracellular Space] => Hydrogen carbonate [Cytosol]
17. Transport: Hydrogen carbonate [Cytosol] => Hydrogen carbonate [Extracellular Space]
18. Transport: Urea [Cytosol] => Urea [Extracellular Space]; transporter: Urea transporter 2 (SLC14A2)
19. Transport: Urea [Extracellular Space] => Urea [Cytosol]; transporter: Urea transporter 2 (SLC14A2)

Regulation
Inhibition (-): Furosemide inhibition of Solute carrier family 12 member 3; Solute carrier family 12 member 1 (SLC12A1) [Cell Membrane]; Furosemide [Extracellular Space]

Linked pathways
Furosemide inhibition of Solute carrier family 12 member 3; Transcription/Translation (SMP0000019) via Epithelial Sodium Channel, Sodium/potassium ATPase, Active Mineralocorticoid receptor (Homo sapiens)_Aldosterone

References
PMID 10653443, PMID 1092541, PMID 15644426, PMID 17502342, PMID 15914676, PMID 8640224, PMID 16572171, PMID 21613606, PMID 8812482, PMID 12112667, PMID 8528245, PMID 2430951, PMID 7536695, PMID 14702039